SynGO synapse annotation of Efr3a
GO-CAM causal activity model. Organism: Mus musculus.
Rationale: Figure S13: Halving Efr3a copy number restored the decreased mEPSC frequency in CA1 pyramidal neurons and the upregulated paired-pulse facilitation (PPF) at the SC-CA1 synapse in APP/PS1 mice. Figure 8M-R: selectively deleting Efr3a at the presynaptic site of the SC-CA1 synapse effectively rescues the reduced release probability (Pr) in APP/ PS1 mice. Figure 9C&F: Blocking mGluR5 with MTEP or deleting Efr3a in CA3 significantly ameliorated Aβ-induced LTP impairment (Fig. 9C), accompanying a decreased PPF following LTP induction (Fig. 9F). Given the effect of halving Efr3a copy number on Pr, LTP and PPF, the BP term "synaptic vesicle priming" was selected. However, of important notice is that these results were only shown in the PS1 mouse model and we infer that this function of Efr3a also applies to the wildtype situation.. Experimental description: "APP/PS1 double-transgenic, 5xFAD, M146V, Grik4-cre, and Camk2a-creERT2 mice were purchased from The Jackson Laboratory (Bar Harbor, ME)." "The following commercially available antibodies were used: ..rabbit anti-Efr3a (HPA023402, Sigma-Aldrich, 1:1000), ..."
Gene products: Efr3a

Annotated activities:
1. activity of Efr3a [cell-based assay, electrophysiology assay, knockout, patch-clamp recording: PMID 30867420]
   part of: synaptic vesicle priming (occurs in glutamatergic synapse (part of hippocampal formation)) [PMID 30867420]